Pathway figure: Engineered metabolic pathways for bioproduction of alkanes in bacteria as reported previously ()
Paper: Addition of formate dehydrogenase increases the production of renewable alkane from an engineered metabolic pathway. Juthamas Jaroensuk, et al. J Biol Chem. 2019 Jul 26;294(30):11536-11548. PMC6663878, F1

Caption: Engineered metabolic pathways for bioproduction of alkanes in bacteria as reported previously (). The overall strategy for conversion of exogenous fatty acid and glucose to alkane is shown. Abbreviations used are: CoA, coenzyme A; TEs, thioesterases; ACP, acyl carrier protein; Fdred, reduced ferredoxin; Fdox, oxidized ferredoxin.
